ANKRD13C (Homo sapiens): relations recorded in Comparative Toxicogenomics Database
Gene-to-gene relations here were derived automatically, often by joining two papers through a shared chemical. They need not mean that one gene acts on the other.

ANKRD13C has its state changed by AQP7 [PMID 11972053, 32406909]; AQP9 [PMID 11972053, 19341753, 32406909]; AS3MT [PMID 28537708, 32406909]; CTSL [PMID 23968587, 32406909]; GSTO1 [PMID 16930657, 32406909]; PNP [PMID 12928150, 19248796, 32406909]; SLCO1B1 [PMID 16479312, 32406909].
ANKRD13C is affected by 17beta-hydroxy-5alpha-androstan-3-one [PMID 29581250]; 2,3,7,8-tetrachlorodibenzodioxine [PMID 20106945, 21632981]; 3-methylcholanthrene [PMID 20348232]; CGP 52608 [PMID 28238834]; Lactic Acid [PMID 30851411]; N(alpha)-methyl-L-tryptophan [PMID 31054353]; Resveratrol [PMID 23557933]; Salinomycin [PMID 19682730]; Vincristine [PMID 23649840]; aflatoxin B1 [PMID 27153756]; arsenite(3-) [PMID 32406909]; benzo[a]pyrene diol epoxide I [PMID 19150397]; bisphenol A [PMID 20170705, 21786754, 25181051]; cyclosporin A [PMID 20106945]; deoxynivalenol [PMID 31863870, 35307453]; ethyl methanesulfonate [PMID 23649840]; hydrogen peroxide [PMID 18951874]; indometacin [PMID 16984733]; lead(0) [PMID 28903495]; leflunomide [PMID 28988120]; methyl methanesulfonate [PMID 23649840]; methylmercury chloride [PMID 28001369]; nickel atom [PMID 24768652, 25583101]; theophylline [PMID 18951874]; trichostatin A [PMID 24935251].
ANKRD13C is affected by urethane [PMID 28818685]; valproic acid [PMID 23179753, 24935251, 28001369, 29154799].
ANKRD13C is in a complex with AHR; G3BP1; RORA.